MNXR198295: Catechol:oxygen 2,3-oxidoreductase (decyclizing)

Reaction: 2-Hydroxymuconic semialdehyde (MNXM1370982) + H(+) (MNXM1) = catechol (MNXM731896) + O2 (MNXM735438)
Mass and charge balanced.
Compounds:
- 2-Hydroxymuconic semialdehyde (MNXM1370982; seedM:cpd00518), C6H5O4, charge -1, SMILES O=CCC=CC(=O)C(=O)[O-]
- H(+) (MNXM1; mnx:PROTON), H, charge 1, SMILES [H+]
- catechol (MNXM731896; chebi:18135), C6H6O2, charge 0, SMILES OC1=CC=CC=C1O
- O2 (MNXM735438; chebi:15379), O2, charge 0, SMILES O=O
EC numbers: 1.13.11.2 (catechol 2,3-dioxygenase)

The same reaction in each source database:
- ModelSEED rxn00587 (Catechol:oxygen 2,3-oxidoreductase (decyclizing); 2,3-pyrocatechase; Catechol:oxygen 2,3-oxidoreductase(decyclizing); R00816; catechol 2,3-dioxygenase; catechol 2,3-oxygenase; catechol oxygenase; catechol:oxygen 2,3-oxidoreductase (decyclizing); metapyrocatechase; pyrocatechol 2,3-dioxygenase): O2 + Catechol = H+ + 2-Hydroxymuconic semialdehyde
